Pathway figure: Illustration of the bionic dormant body timed-triggering to treatment PD by suppressing p38MAPK/NFKB-mediated signaling pathway in microglia [284]
Paper: Navigating a challenging path: precision disease treatment with tailored oral nano-armor-probiotics. Anmei Chen, et al. J Nanobiotechnology. 2025;23(NA). PMC11786591, F21
Automatic matches of the figure's words to Homo sapiens gene names (unchecked): MAPK1, MAPK3, MAPK11, MAPK12, MAPK13, MAPK14, MAPK8, MAPK9, MAPK10, CRK, AIMP2, GRAP2, AHSA1, POLDIP2, NFKB1, RPS6KA5, IL6, IL1A, IL1B

Caption: Illustration of the bionic dormant body timed-triggering to treatment PD by suppressing p38MAPK/NF-κB-mediated signaling pathway in microglia [284]. aL. plantarum is coated with L30D-55 and taken orally to avoid the insult of gastric fluid and decipher in the intestine. b GABA synthesized by L. plantarum in the intestine enters the brain by the blood-brain barrier (BBB) and reduces neuroinflammation by inhibiting the p38MAPK/NF-κB-mediated signaling pathway in the microglia to rescue the loss of dopaminergic neurons for treatment PD. Copyright © 2022, American Chemical Society
